EC 3.5.1.5: urease (BRENDA) (part 9 of 10)
Reaction: Urea + H2O = CO2 + 2 NH3

Protein in Lysinibacillus sphaericus: studied in [Singh 2017]
Natural substrates and products in Lysinibacillus sphaericus: urea + H2O -> CO2 + 2 NH3 [Singh 2017]
KM in Lysinibacillus sphaericus: 2 mM for Urea (pH 7.2, 37°C, soluble enzyme) [Singh 2017]; 3.33 mM for Urea (pH 7.2, 37°C, immobilized enzyme) [Singh 2017]
Specific activity in Lysinibacillus sphaericus: 32.5 µmol/min/mg (pH 7.2, 37°C) [Singh 2017]
Subunits in Lysinibacillus sphaericus: trimer (1 * 70000 + 1 * 60000 + 1 * 55000, SDS-PAGE) [Singh 2017]
Molecular weight in Lysinibacillus sphaericus: 185000 Da [Singh 2017]
pH optimum in Lysinibacillus sphaericus: 7 [Singh 2017]
pH range in Lysinibacillus sphaericus: 5-8 (pH 5.0: about 60% of maximal activity, pH 8.0: about 60% of maximal activity) [Singh 2017]
Temperature optimum in Lysinibacillus sphaericus: 37 °C [Singh 2017]
Temperature range in Lysinibacillus sphaericus: 20-50 °C (20°C: about 40% of maximal activity, 25°C: about 70% of maximal activity, 45°C: about 50% of maximal activity, 50°C: about 30% of maximal activity) [Singh 2017]
Storage in Lysinibacillus sphaericus: 4°C, PBS buffer, pH 7.2, enzyme immobilized by cross linking using glutaraldehyde, about 50% loss of activity after 60 days [Singh 2017]; 4°C, PBS buffer, pH 7.2, soluble enzyme loses about 40% of its activity after 10 days [Singh 2017]
Purification in Lysinibacillus sphaericus: salt precipitation followed by ion exchange chromatography followed by gel filtration chromatography [Singh 2017]

Protein in Momordica charantia: studied in [Krishna 2011]
Substrates and products in Momordica charantia: urea + H2O -> 2 NH3 + CO2 [Krishna 2011]
KM in Momordica charantia: 34 mM for Urea (pH 7.0, temperature not specified in the publication) [Krishna 2011]
Specific activity in Momordica charantia: 2.02 µmol/min/mg (4.04 micromol NH3/min/mg, pH 7.0, temperature not specified in the publication) [Krishna 2011]
Source tissue in Momordica charantia: seed [Krishna 2011]
Subunits in Momordica charantia: homodimer (conclusion from native PAGE) [Krishna 2011]
Molecular weight in Momordica charantia: 174500 Da (native PAGE) [Krishna 2011]
Temperature optimum in Momordica charantia: 35-50 °C (broad temperatur optimum in the range of 35-50°C) [Krishna 2011]
Thermal stability in Momordica charantia: 60 °C (retains more than 80% activity after incubation up to 60°C for 15 min) [Krishna 2011]
Organic solvents in Momordica charantia: Methanol (100% activity) [Krishna 2011]; phenol (0.01% activity) [Krishna 2011]
Purification in Momordica charantia: anion exchange chromatography, gel filtration [Krishna 2011]
Names used in Momordica charantia: urease [Krishna 2011]

Protein in Pisum sativum: studied in [El-Hefnawy 2014]
Natural substrates and products in Pisum sativum: urea + H2O -> CO2 + 2 NH3 [El-Hefnawy 2014]
KM in Pisum sativum: reaction kinetics and thermodynamics, overview [El-Hefnawy 2014]; 500 mM for Urea (pH 7.5, 40°C) [El-Hefnawy 2014]
Specific activity in Pisum sativum: 5833 µmol/min/mg (purified enzyme, pH 7.5, 40°C) [El-Hefnawy 2014]
Source tissue in Pisum sativum: seed [El-Hefnawy 2014]
Molecular weight in Pisum sativum: 269000 Da (gel filtration) [El-Hefnawy 2014]
pH optimum in Pisum sativum: 7.5 [El-Hefnawy 2014]
pH range in Pisum sativum: 4-8.5 (activity range, profile overview) [El-Hefnawy 2014]
Temperature optimum in Pisum sativum: 40 °C [El-Hefnawy 2014]
Temperature range in Pisum sativum: 10-80 °C (activity range, profile overview) [El-Hefnawy 2014]
Storage in Pisum sativum: -4°C, purified native enzyme retains about 14.1% after 2 months, half-life is 22.4 days [El-Hefnawy 2014]
Purification in Pisum sativum: native enzyme 12.85fold from germinating seeds by acetone precipitation, anion exchange chromatography, and gel filtration [El-Hefnawy 2014]

Protein in Glutamicibacter creatinolyticus: studied in [Rajendran 2019]
Natural substrates and products in Glutamicibacter creatinolyticus: urea + H2O -> CO2 + 2 NH3 [Rajendran 2019]
KM in Glutamicibacter creatinolyticus: 16.21 mM for Urea (pH and temperature not specified in the publication) [Rajendran 2019]
Localisation in Glutamicibacter creatinolyticus: extracellular [Rajendran 2019]
Subunits in Glutamicibacter creatinolyticus: the purified urease shows three bands with molecular weight of 72600 Da, 11200 Da and 6100 Da, SDS PAGE [Rajendran 2019]
Molecular weight in Glutamicibacter creatinolyticus: 270000 Da (non-denaturing PAGE) [Rajendran 2019]
pH optimum in Glutamicibacter creatinolyticus: 8 [Rajendran 2019]
pH range in Glutamicibacter creatinolyticus: 6-10 (pH 6.0: about 40% of maximal activity, pH 10.0: about 50% of maximal activity) [Rajendran 2019]
Temperature optimum in Glutamicibacter creatinolyticus: 60 °C [Rajendran 2019]
Temperature range in Glutamicibacter creatinolyticus: 20-80 °C (20°C: about 40% of maximal activity, 80°C: about 45% of maximal activity) [Rajendran 2019]
pH stability in Glutamicibacter creatinolyticus: 7-9 (1 h 30°C, stable within the pH range of 7.0-9.0) [Rajendran 2019]
Thermal stability in Glutamicibacter creatinolyticus: 4-50 °C (1 h pH 8.0, stable between 4°C and 50°C) [Rajendran 2019]
Application in Glutamicibacter creatinolyticus: medicine (site targeted delivery of urease along with chemotherapeutic drugs can be a promising tool for anti-cancer applications. Urease shows its inhibitory effects on cancer cell lines through the generation of toxic ammonia, which in turn increases the pH of the surrounding medium. This increase in extracellular pH, enhances the cytotoxic effect of weak base chemotherapeutic drugs, doxorubicin (0.05 mM) and vinblastine (0.100 mM) in the presence of urease (5 U/ml) and urea (0-4 mM) significantly) [Rajendran 2019]

Protein in Streptococcus mitior: PG-118 [Kakimoto 1990]; studied in [Krajewska 2009]
Substrates and products in Streptococcus mitior: urea + H2O -> CO2 + NH3 [Kakimoto 1990, Krajewska 2009]
KM in Streptococcus mitior: 2 mM for Urea (pH 4.5, temperature not specified in the publication) [Krajewska 2009]
Specific activity in Streptococcus mitior: 230 µmol/min/mg (pH 4.5, temperature not specified in the publication) [Krajewska 2009]
Molecular weight in Streptococcus mitior: 200000 Da (gel filtration) [Kakimoto 1990]
pH optimum in Streptococcus mitior: 4.5 [Kakimoto 1990, Krajewska 2009]
Temperature optimum in Streptococcus mitior: 65 °C [Kakimoto 1990]
pH stability in Streptococcus mitior: 3-8 (37°C, 30 min, stable) [Kakimoto 1990]
Thermal stability in Streptococcus mitior: 50 °C (pH 4, 30 min, stable below) [Kakimoto 1990]
Application in Streptococcus mitior: nutrition (elimination of the urea in alcoholic beverages) [Kakimoto 1990]
Names used in Streptococcus mitior: urease [Krajewska 2009]

Protein in bacterium strain SL100: gram-positive coccoid isolate prototype with an adhesin specific for gastric mucin [Lee 1997]
Natural substrates and products in bacterium strain SL100: urea + H2O -> ? (urease may be a virulence factor during colonization of the stomach) [Lee 1997]
Substrates and products in bacterium strain SL100: urea + H2O -> CO2 + NH3 [Lee 1997]
Metals and ions in bacterium strain SL100: Nickel (nickel metalloenzyme) [Lee 1997]
KM in bacterium strain SL100: 1.7 mM for Urea [Lee 1997]
Specific activity in bacterium strain SL100: 1120 µmol/min/mg [Lee 1997]
Subunits in bacterium strain SL100: hexamer (3 * 21000 + 3 * 65000, SDS-PAGE) [Lee 1997]
Molecular weight in bacterium strain SL100: 21000 Da (3 * 21000 + 3 * 65000, SDS-PAGE) [Lee 1997]; 65000 Da (3 * 21000 + 3 * 65000, SDS-PAGE) [Lee 1997]; 260000 Da (gel filtration) [Lee 1997]
pH stability in bacterium strain SL100: 1.3 (30 min, retains most of its activity) [Lee 1997]
Stability in bacterium strain SL100: unstable during purification in absence of nickel. When 0.005 mM NiSO4 is present during growth and at 0.1 mM in buffers during sonication and purification, the urease is completely stable at room temperature during the purification procedure [Lee 1997]

Protein in Yersinia enterocolitica: biovar 1A strain [Bhagat 2009]
Substrates and products in Yersinia enterocolitica: urea + H2O -> CO2 + 2 NH3 [Bhagat 2009]
Metals and ions in Yersinia enterocolitica: Ni2+ (activity is dependent on Ni in the medium) [Bhagat 2009]
KM in Yersinia enterocolitica: 1.7 mM for Urea (pH 5.5, 65°C, Vmax: 7.29 micromol of ammonia/min/mg protein) [Bhagat 2009]
Molecular weight in Yersinia enterocolitica: 545000 Da (native PAGE) [Bhagat 2009]
pH optimum in Yersinia enterocolitica: 5.5 [Bhagat 2009]
pH range in Yersinia enterocolitica: 4-7 [Bhagat 2009]
Temperature optimum in Yersinia enterocolitica: 28 °C (Yersinia enterocolitica biovar 1A grown at 28°C (optimum temperature for growth) exhibits higher urease activity than that grown at 37°C) [Bhagat 2009]; 37 °C (assay at) [Bhagat 2009]; 65 °C (optimal assay temperature) [Bhagat 2009]
pH stability in Yersinia enterocolitica: 2.5 (the amount of viable Yersinia enterocolitica biovar 1A decreases significantly when incubated at pH 2.5 for 2 h. No decrease is observed at this pH in the presence of urea) [Bhagat 2009]
Names used in Yersinia enterocolitica: urease [Bhagat 2009]

Protein in Limnospira maxima: studied in [Carvajal 1982]
Substrates and products in Limnospira maxima: urea + H2O -> CO2 + NH3 [Carvajal 1982]
Inhibitors (-) in Limnospira maxima: p-hydroxymercuribenzoate [Carvajal 1982]
KM in Limnospira maxima: 0.12 mM for Urea [Carvajal 1982]
Specific activity in Limnospira maxima: 9.27 µmol/min/mg [Carvajal 1982]
Subunits in Limnospira maxima: hexamer (x * 38000, SDS-PAGE) [Carvajal 1982]
Molecular weight in Limnospira maxima: 38000 Da (x * 38000, SDS-PAGE) [Carvajal 1982]; 232000 Da (gel filtration) [Carvajal 1982]
pH optimum in Limnospira maxima: 8.7 [Carvajal 1982]
pH range in Limnospira maxima: 7.3-9.6 (50% of maximal activity at pH 7.3 and pH 9.6) [Carvajal 1982]

Protein in Morus alba: studied in [Hirayama 2000]
Substrates and products in Morus alba: urea + H2O -> CO2 + NH3 [Hirayama 2000]
KM in Morus alba: 0.16 mM for Urea [Hirayama 2000]
Source tissue in Morus alba: leaf [Hirayama 2000]
Subunits in Morus alba: dimer (2 * 90500, SDS-PAGE) [Hirayama 2000]
Molecular weight in Morus alba: 90500 Da (2 * 90500, SDS-PAGE) [Hirayama 2000]; 175000 Da (gel filtration) [Hirayama 2000]
pH optimum in Morus alba: 9 [Hirayama 2000]
pH range in Morus alba: 7-10 (pH 7.0: about 35% of maximal activity, pH 10.0: about 40% of maximal activity) [Hirayama 2000]
pH stability in Morus alba: 6-10 (30°C, 2 h, stable) [Hirayama 2000]

Protein in Methylophilus methylotrophus: studied in [Greenwood 1998]
Natural substrates and products in Methylophilus methylotrophus: urea + H2O -> ? (enzyme is induced by urea and short-chain amides, repressed by excess ammonia) [Greenwood 1998]
Substrates and products in Methylophilus methylotrophus: urea + H2O -> CO2 + NH3 [Greenwood 1998]
KM in Methylophilus methylotrophus: 3.8 mM for Urea [Greenwood 1998]
Localisation in Methylophilus methylotrophus: cytoplasm [Greenwood 1998]
Subunits in Methylophilus methylotrophus: hexamer (alpha2beta2gamma2, 2 * 64000 + 2 * 15500 + 2 * 15000, SDS-PAGE) [Greenwood 1998]
Molecular weight in Methylophilus methylotrophus: 15000 Da (alpha2beta2gamma2, 2 * 64000 + 2 * 15500 + 2 * 15000, SDS-PAGE) [Greenwood 1998]; 15500 Da (alpha2beta2gamma2, 2 * 64000 + 2 * 15500 + 2 * 15000, SDS-PAGE) [Greenwood 1998]; 64000 Da (alpha2beta2gamma2, 2 * 64000 + 2 * 15500 + 2 * 15000, SDS-PAGE) [Greenwood 1998]; 190000 Da (gel filtration) [Greenwood 1998]

Protein in Cucurbita pepo: studied in [El Shora 2016]
Substrates and products in Cucurbita pepo: urea + H2O -> CO2 + 2 NH3 [El Shora 2016]
Inhibitors (-) in Cucurbita pepo: 5-fluorouridine (the combination of 0.3 mM zeatin with the protein inhibitor results in the alleviation of their inhibitory effect on the urease activity) [El Shora 2016]; alpha-Amanitin (the combination of 0.3 mM zeatin with the protein inhibitor results in the alleviation of their inhibitory effect on the urease activity) [El Shora 2016]; cordycepin (the combination of 0.3 mM zeatin with the protein inhibitor results in the alleviation of their inhibitory effect on the urease activity) [El Shora 2016]
Expression in Cucurbita pepo: up-regulated (the treatment of 5-day-old cotyledons with different concentrations of each of indole-3-acetic acid, indole butyric acid, indole propionic acid and naphthalene acetic acid results in a significant increase in the urease activity, compared to control. Indole-3-acetic acid is the most effective in stimulating urease activity. Optimal urease activity is observed in cotyledons subjected to 0.5 mM indole-3-acetic acid, it is about 3.5fold higher than the control. A gradual increase in urease activity is detected in cotyledons treated with various concentrations (0.2-1.0 mM) of 28-homobrassinolide, in relative to control. A substantial increase in urease activity is observed in cotyledons subjected to different concentrations of triazole (10-60 mg/l), containing either triadimefon or hexaconazole, compared to control) [El Shora 2016]
Source tissue in Cucurbita pepo: cotyledon [El Shora 2016]
pH optimum in Cucurbita pepo: 8 (assay at) [El Shora 2016]
Temperature optimum in Cucurbita pepo: 30 °C (assay at) [El Shora 2016]
Names used in Cucurbita pepo: Urea amidohydrolase [El Shora 2016]

Protein in Staphylococcus sp. T-02: exhibits high urease activity and is capable of growing in urinary condition by forming robust biofilms [Oki 2010]
Substrates and products in Staphylococcus sp. T-02: urea + H2O -> CO2 + NH3 [Oki 2010]
Inhibitors (-) in Staphylococcus sp. T-02: Acetohydroxamic acid (inhibits urease activity and biofilm formation in a dose-dependent manner) [Oki 2010]; Boric acid (inhibits urease activity and biofilm formation in a dose-dependent manner) [Oki 2010]; Hydroxyurea (inhibits urease activity and biofilm formation in a dose-dependent manner) [Oki 2010]
Specific activity in Staphylococcus sp. T-02: urease activites of Staphylococcus sp. T-02 cells grown in AU medium are higher. When urea is omitted from the AU medium, the overall activity is reduced up to 50% [Oki 2010]
pH optimum in Staphylococcus sp. T-02: 7 (assay at) [Oki 2010]
Temperature optimum in Staphylococcus sp. T-02: 37 °C (assay at) [Oki 2010]
Names used in Staphylococcus sp. T-02: urease [Oki 2010]

Protein in Ligilactobacillus animalis: MU-4 [Kakimoto 1990]
Substrates and products in Ligilactobacillus animalis: urea + H2O -> CO2 + NH3 [Kakimoto 1990]
Molecular weight in Ligilactobacillus animalis: 350000 Da (gel filtration) [Kakimoto 1990]
pH optimum in Ligilactobacillus animalis: 4 [Kakimoto 1990]
Temperature optimum in Ligilactobacillus animalis: 55 °C [Kakimoto 1990]
pH stability in Ligilactobacillus animalis: 4-8 (37°C, 30 min, stable) [Kakimoto 1990]
Thermal stability in Ligilactobacillus animalis: 40 °C (pH 4, 30 min, stable below) [Kakimoto 1990]
Application in Ligilactobacillus animalis: nutrition (elimination of the urea in alcoholic beverages) [Kakimoto 1990]

Protein in Ligilactobacillus ruminis: studied in [Kakimoto 1990]
Substrates and products in Ligilactobacillus ruminis: urea + H2O -> CO2 + NH3 [Kakimoto 1990]
Molecular weight in Ligilactobacillus ruminis: 150000 Da (gel filtration) [Kakimoto 1990]
pH optimum in Ligilactobacillus ruminis: 5 [Kakimoto 1990]
Temperature optimum in Ligilactobacillus ruminis: 55 °C [Kakimoto 1990]
pH stability in Ligilactobacillus ruminis: 4-8 [Kakimoto 1990]
Thermal stability in Ligilactobacillus ruminis: 30 °C (pH 4, 30 min, stable below) [Kakimoto 1990]
Application in Ligilactobacillus ruminis: nutrition (elimination of the urea in alcoholic beverages) [Kakimoto 1990]

Protein in Edwardsiella ictaluri: studied in [Booth 2009]
Substrates and products in Edwardsiella ictaluri: urea + H2O -> CO2 + NH3 [Booth 2009]
Function in Edwardsiella ictaluri: physiological function (growth studies demonstrate that Edwardsiella ictaluri is unable to grow at pH 5 in the absence of urea but is able to elevate the environmental pH from pH 5 to pH 7 and grow when exogenous urea is available) [Booth 2009]; physiological function (urease is required for proliferation and virulence and for intracellular replication. Intracellular replication of wild-type Edwardsiella ictaluri is significantly enhanced when urea is present, indicating that urease plays an important role in intracellular survival and replication, possibly through neutralization of the acidic environment of the phagosome) [Booth 2009]
pH range in Edwardsiella ictaluri: 2-3 (optimal activity) [Booth 2009]; 5-7 (proteomic analysis with two-dimensional gel electrophoresis shows that urease proteins are expressed at both pH 5 and pH 7, although urease activity is detectable only when urease is grown at pH 5) [Booth 2009]
Temperature optimum in Edwardsiella ictaluri: 28 °C (assay at) [Booth 2009]
Names used in Edwardsiella ictaluri: urease [Booth 2009]

Protein in Haloarcula hispanica: studied in [Mizuki 2004]
Metals and ions in Haloarcula hispanica: NaCl (maximum activity at 18-23% NaCl at 50°C, loses activity irreversibly in the absence of NaCl) [Mizuki 2004]
Inhibitors (-) in Haloarcula hispanica: the enzyme is completely inactivated by dialyzing against 10 mM TRis-HCl, 1 mM EDTA, pH 7.6, at 5°C for overnight. No activation occurs after adding solid NaCl to make a 30% solution and incubating for 20 h at 5°C [Mizuki 2004]
Molecular weight in Haloarcula hispanica: 544000 Da (gel filtration in presence of 25% NaCl) [Mizuki 2004]
Temperature optimum in Haloarcula hispanica: 70 °C (in presence of 23.3% NaCl) [Mizuki 2004]
Temperature range in Haloarcula hispanica: 50-80 °C (50°C: about 55% of maximal activity, 80°C: about 80% of maximal activity, in presence of 23.3% NaCl) [Mizuki 2004]
Stability in Haloarcula hispanica: loses activity irreversibly in the absence of NaCl [Mizuki 2004]
Purification in Haloarcula hispanica: partial [Mizuki 2004]

Protein in Gossypium hirsutum: studied in [Menegassi 2008]
Natural substrates and products in Gossypium hirsutum: Cotton seed urease displays low ureolytic activity but exhibits potent antifungal properties at sub-micromolar concentrations against different phytopathogenic fungi. The antifungal effect of cotton urease persists after treatment with an irreversible inhibitor of its enzyme activity. The data suggest an important role of the protein in plant defense [Menegassi 2008]
Substrates and products in Gossypium hirsutum: urea + H2O -> CO2 + 2 NH3 [Menegassi 2008]
Inhibitors (-) in Gossypium hirsutum: Acetohydroxamic acid [Menegassi 2008]; p-hydroxymercuribenzoate [Menegassi 2008]
KM in Gossypium hirsutum: 0.12 mM for Urea [Menegassi 2008]
Source tissue in Gossypium hirsutum: seed [Menegassi 2008]

Protein in Schizosaccharomyces pombe: studied in [Krajewska 2009]
Substrates and products in Schizosaccharomyces pombe: urea + H2O -> CO2 + NH3 [Krajewska 2009]
KM in Schizosaccharomyces pombe: 1.03 mM for Urea (pH 8.2, temperature not specified in the publication) [Krajewska 2009]
Specific activity in Schizosaccharomyces pombe: 700 µmol/min/mg (pH 8.2, temperature not specified in the publication) [Krajewska 2009]
Subunits in Schizosaccharomyces pombe: homodimer (method not specified) [Krajewska 2009]
pH optimum in Schizosaccharomyces pombe: 8.2 [Krajewska 2009]
Names used in Schizosaccharomyces pombe: urease [Krajewska 2009]

Protein in Otala lactea: studied in [Dixon 1976, Krajewska 2009]
Substrates and products in Otala lactea: urea + H2O -> CO2 + NH3 [Dixon 1976, Krajewska 2009]
KM in Otala lactea: 0.11 mM for Urea (pH 8.4, temperature not specified in the publication) [Krajewska 2009]
Specific activity in Otala lactea: 0.79 µmol/min/mg (pH 8.4, temperature not specified in the publication) [Krajewska 2009]
pH range in Otala lactea: 8.4-9 (optimal activity) [Krajewska 2009]
Names used in Otala lactea: urease [Krajewska 2009]

Protein in Helicobacter felis: studied in [Turbett 1992]
Substrates and products in Helicobacter felis: urea + H2O -> CO2 + NH3 [Turbett 1992]
Subunits in Helicobacter felis: hexamer (3 * 30200 + 3 * 69300, SDS-PAGE) [Turbett 1992]
Molecular weight in Helicobacter felis: 30200 Da (3 * 30200 + 3 * 69300, SDS-PAGE) [Turbett 1992]; 69300 Da (3 * 30200 + 3 * 69300, SDS-PAGE) [Turbett 1992]; 484000 Da (non-denaturing PAGE) [Turbett 1992]

Protein in Helicobacter mustelae: studied in [Turbett 1992]
Substrates and products in Helicobacter mustelae: urea + H2O -> CO2 + NH3 [Turbett 1992]
Subunits in Helicobacter mustelae: hexamer (3 * 29200 + 3 * 64800, SDS-PAGE) [Turbett 1992]
Molecular weight in Helicobacter mustelae: 29200 Da (3 * 29200 + 3 * 64800, SDS-PAGE) [Turbett 1992]; 64800 Da (3 * 29200 + 3 * 64800, SDS-PAGE) [Turbett 1992]; 484000 Da (non-denaturing PAGE) [Turbett 1992]

Protein in Staphylococcus xylosus: studied in [Schaefer 1994, Krajewska 2009]
Substrates and products in Staphylococcus xylosus: urea + H2O -> CO2 + NH3 [Schaefer 1994, Krajewska 2009]
Specific activity in Staphylococcus xylosus: 1573 µmol/min/mg (pH 7.2, temperature not specified in the publication) [Krajewska 2009]
Molecular weight in Staphylococcus xylosus: 410000 Da (non-denaturing PAGE) [Schaefer 1994]
pH optimum in Staphylococcus xylosus: 7.2 [Krajewska 2009]
Names used in Staphylococcus xylosus: urease [Krajewska 2009]

Protein in Helicobacter hepaticus: ureB (Q93PJ4), ureA (Q93PJ5) (ureB (Q93PJ4): beta-subunit; ureA (Q93PJ5): alpha-subunit) [Beckwith 2001]; enzyme activity does not contribute to acid resistance of strain ATCC 51449, enzyme is acid-independent. Supplementation of medium by nickel leads to tenfold increase in enzyme activity, independent of de novo protein synthesis [Belzer 2005]; 3B1 [Ge 2008]
Activators (+) in Helicobacter hepaticus: Ni2+ (supplementation of growth medium by nickel leads to tenfold increase in enzyme activity, induction occuring at post-translational level) [Belzer 2005]
Cloning in Helicobacter hepaticus: expression in Escherichia coli with and without coexpression of the Helicobacter pylori nickel transporter NixA [Beckwith 2001]
Names used in Helicobacter hepaticus: urease [Ge 2008]

Protein in Arthrobacter mobilis: studied in [Krajewska 2009]
Substrates and products in Arthrobacter mobilis: urea + H2O -> CO2 + NH3 [Krajewska 2009]
KM in Arthrobacter mobilis: 3 mM for Urea (pH 4.2, temperature not specified in the publication) [Krajewska 2009]
Specific activity in Arthrobacter mobilis: 2370 µmol/min/mg (pH 4.2, temperature not specified in the publication) [Krajewska 2009]
pH optimum in Arthrobacter mobilis: 4.2 [Krajewska 2009]
Names used in Arthrobacter mobilis: urease [Krajewska 2009]

Protein in Aspergillus nidulans: studied in [Krajewska 2009]
Substrates and products in Aspergillus nidulans: urea + H2O -> CO2 + NH3 [Krajewska 2009]
KM in Aspergillus nidulans: 1.33 mM for Urea (pH 8.5, temperature not specified in the publication) [Krajewska 2009]
Specific activity in Aspergillus nidulans: 670 µmol/min/mg (pH 8.5, temperature not specified in the publication) [Krajewska 2009]
pH optimum in Aspergillus nidulans: 8.5 [Krajewska 2009]
Names used in Aspergillus nidulans: urease [Krajewska 2009]

Protein in Aspergillus niger: studied in [Krajewska 2009]
Substrates and products in Aspergillus niger: urea + H2O -> CO2 + NH3 [Krajewska 2009]
KM in Aspergillus niger: 3 mM for Urea (pH 8.0, temperature not specified in the publication) [Krajewska 2009]
Specific activity in Aspergillus niger: 1341 µmol/min/mg (pH 8.0, temperature not specified in the publication) [Krajewska 2009]
pH optimum in Aspergillus niger: 8 [Krajewska 2009]
Names used in Aspergillus niger: urease [Krajewska 2009]

Protein in Brucella suis: studied in [Krajewska 2009]
Substrates and products in Brucella suis: urea + H2O -> CO2 + NH3 [Krajewska 2009]
KM in Brucella suis: 5.6 mM for Urea (pH 7.0, temperature not specified in the publication) [Krajewska 2009]
Specific activity in Brucella suis: 540 µmol/min/mg (pH 7.0, temperature not specified in the publication) [Krajewska 2009]
pH optimum in Brucella suis: 7 [Krajewska 2009]
Names used in Brucella suis: urease [Krajewska 2009]

Protein in Coccidioides immitis: studied in [Krajewska 2009]
Substrates and products in Coccidioides immitis: urea + H2O -> CO2 + NH3 [Krajewska 2009]
KM in Coccidioides immitis: 4.1 mM for Urea (pH 8.0, temperature not specified in the publication) [Krajewska 2009]
Specific activity in Coccidioides immitis: 1750 µmol/min/mg (pH 8.0, temperature not specified in the publication) [Krajewska 2009]
pH optimum in Coccidioides immitis: 8 [Krajewska 2009]
Names used in Coccidioides immitis: urease [Krajewska 2009]

Protein in Selenomonas ruminantium: studied in [Krajewska 2009]
Substrates and products in Selenomonas ruminantium: urea + H2O -> CO2 + NH3 [Krajewska 2009]
KM in Selenomonas ruminantium: 2.2 mM for Urea (pH 8, temperature not specified in the publication) [Krajewska 2009]
Specific activity in Selenomonas ruminantium: 1100 µmol/min/mg (pH 8, temperature not specified in the publication) [Krajewska 2009]
pH optimum in Selenomonas ruminantium: 8 [Krajewska 2009]
Names used in Selenomonas ruminantium: urease [Krajewska 2009]

Protein in Providencia stuartii: studied in [Krajewska 2009]
Substrates and products in Providencia stuartii: urea + H2O -> CO2 + NH3 [Krajewska 2009]
KM in Providencia stuartii: 9.3 mM for Urea (pH and temperature not specified in the publication) [Krajewska 2009]
Specific activity in Providencia stuartii: 7100 µmol/min/mg (pH and temperature not specified in the publication) [Krajewska 2009]
Names used in Providencia stuartii: urease [Krajewska 2009]

Protein in Cryptococcus gattii VGI: URE1 (Q2QEI4) (hypervirulent strain R265, serotype B, mating type alpha) [Feder 2015]
Natural substrates and products in Cryptococcus gattii VGI: urea + H2O -> CO2 + 2 NH3 [Feder 2015]
Metals and ions in Cryptococcus gattii VGI: Ni2+ (Ni2+-dependent metalloenzyme) [Feder 2015]
Function in Cryptococcus gattii VGI: physiological function (Cryptococcus gattii urease plays an important role in virulence, in part possibly through enzyme activity-independent mechanism(s)) [Feder 2015]
Application in Cryptococcus gattii VGI: medicine (importance of overall cryptococcal urease inhibition, rather than of its enzymatic activity alone, for the future development of therapeutic tools targeting cryptococcosis) [Feder 2015]

Protein in Actinomyces naeslundii: ureA (Q9Z395) [Morou-Bermudez 1999]
Natural substrates and products in Actinomyces naeslundii: urea + H2O -> ? (urea can be utilized as a nitrogen source via a urease-dependent pathway, the ureolysis can protect the organism against environmental acidification at physiologically relevant pH values. Therefor, urease can confer to Actinomyces naeslundii critical selective advantages over nonureolytic organisms in dental plaque) [Morou-Bermudez 1999]
Substrates and products in Actinomyces naeslundii: urea + H2O -> CO2 + NH3 [Morou-Bermudez 1999]
Cloning in Actinomyces naeslundii: urease gene cluster [Morou-Bermudez 1999]

References:
[Carvajal 1982] Carvajal, N.; Fernandez, M.; Rodriguez, J.P.; Donoso, M. Urease of Spirulina maxima (1982), Phytochemistry, 21, 2821-2823.
[Dixon 1976] Dixon, N.E.; Gazzola, C.; Blakeley, R.L.; Zerner, B. Metal ions in enzymes using ammonia or amides (1976), Science, 191, 1144-1150.
[Kakimoto 1990] Kakimoto, S.; Miyashita, H.; Sumino, Y.; Akiyama, S. Properties of acid ureases from Lactobacilus and Streptococcus strains (1990), Agric. Biol. Chem., 54, 381-386.
[Hirayama 2000] Hirayama, C.; Sugimura, M.; Saito, H.; Nakamura, M. Purification and properties of urease from the leaf of mulberry, Morus alba (2000), Phytochemistry, 53, 325-330.
[Lee 1997] Lee, S.G.; Calhoun, D.H. Urease from a potentially pathogenic coccoid isolate: purification, characzterization, and comparison to other microbial ureases (1997), Infect. Immun., 65, 3991-3996.
[Morou-Bermudez 1999] Morou-Bermudez, E.; Burne, R.A. Genetic and physiologic characterization of urease of Actinomyces naeslundii (1999), Infect. Immun., 67, 504-512.
[Turbett 1992] Turbett, G.R.; Hoj, P.B.; Horne, R.; Mee, B.J. Purification and characterization of the urease enzymes of Helicobacter species from humans and animals (1992), Infect. Immun., 60, 5259-5266.
[Schaefer 1994] Schaefer, U.K.; Kaltwasser, H. Urease from Staphylococcus saprophyticus: purification, characterization and comparison to Staphylococcus xylosus urease (1994), Arch. Microbiol., 161, 393-399.
[Greenwood 1998] Greenwood, J.A.; Mills, J.; Tyler, P.D.; Jones, C.W. Physiological regulation, purification and properties of urease from Methylophilus methylotrophus (1998), FEMS Microbiol. Lett., 160, 131-135.
[Beckwith 2001] Beckwith, C.S.; McGee, D.J.; Mobley, H.L.; Riley, L.K. Cloning, expression, and catalytic activity of Helicobacter hepaticus urease (2001), Infect. Immun., 69, 5914-5920.
[Belzer 2005] Belzer, C.; Stoof, J.; Beckwith, C.S.; Kuipers, E.J.; Kusters, J.G.; van Vliet, A.H. Differential regulation of urease activity in Helicobacter hepaticus and Helicobacter pylori (2005), Microbiology, 151, 3989-3995.
[Menegassi 2008] Menegassi, A.; Wassermann, G.E.; Olivera-Severo, D.; Becker-Ritt, A.B.; Martinelli, A.H.; Feder, V.; Carlini, C.R. Urease from cotton (Gossypium hirsutum) seeds: isolation, physicochemical characterization, and antifungal properties of the protein (2008), J. Agric. Food Chem., 56, 4399-4405.
[Ge 2008] Ge, Z.; Lee, A.; Whary, M.T.; Rogers, A.B.; Maurer, K.J.; Taylor, N.S.; Schauer, D.B.; Fox, J.G. Helicobacter hepaticus urease is not required for intestinal colonization but promotes hepatic inflammation in male A/JCr mice (2008), Microb. Pathog., 45, 18-24.
[Booth 2009] Booth, N.J.; Beekman, J.B.; Thune, R.L. Edwardsiella ictaluri encodes an acid-activated urease that is required for intracellular replication in channel catfish (Ictalurus punctatus) macrophages (2009), Appl. Environ. Microbiol., 75, 6712-6720.
[Oki 2010] Oki, K.; Washio, K.; Matsui, D.; Kato, S.; Hirata, Y.; Morikawa, M. The role of urease activity on biofilm formation by Staphylococcus sp. T-02 isolated from the toilet bowl (2010), Biosci. Biotechnol. Biochem., 74, 583-589.
[Bhagat 2009] Bhagat, N.; Virdi, J. Molecular and biochemical characterization of urease and survival of Yersinia enterocolitica biovar 1A in acidic pH in vitro (2009), BMC Microbiol., 9, 262.
[Krajewska 2009] Krajewska, B. Ureases I. Functional, catalytic and kinetic properties: A review (2009), J. Mol. Catal. B, 59, 9-21.
[Krishna 2011] Krishna, B.; Singh, A.; Patra, S.; Dubey, V. Purification, characterization and immobilization of urease from Momordica charantia seeds (2011), Process Biochem., 46, 1486-1491.
[Mizuki 2004] Mizuki, T.; Kamekura, M.; DasSarma, S.; Fukushima, T.; Usami, R.; Yoshida, Y.; Horikoshi, K. Ureases of extreme halophiles of the genus Haloarcula with a unique structure of gene cluster (2004), Biosci. Biotechnol. Biochem., 68, 397-406.
[El-Hefnawy 2014] El-Hefnawy, M.E.; Sakran, M.; Ismail, A.I.; Aboelfetoh, E.F. Extraction, purification, kinetic and thermodynamic properties of urease from germinating Pisum sativum L. seeds (2014), BMC Biochem., 15, 15.
[El Shora 2016] El Shora, H.M.; Ali, A.S. Plant growth regulators induced urease activity in Cucurbita pepo L. cotyledons (2016), Acta Biol. Hung., 67, 53-63 .
[Singh 2017] Singh, A.; Singh, M.; Verma, N. Extraction, purification, kinetic characterization and immobilization of urease from Bacillus sphaericus MTCC 5100 (2017), Biocatal. Agricult. Biotechnol., 12, 341-347 .
[Feder 2015] Feder, V.; Kmetzsch, L.; Staats, C.C.; Vidal-Figueiredo, N.; Ligabue-Braun, R.; Carlini, C.R.; Vainstein, M.H. Cryptococcus gattii urease as a virulence factor and the relevance of enzymatic activity in cryptococcosis pathogenesis (2015), FEBS J., 282, 1406-1418 .
[Rajendran 2019] Rajendran, R.; Pandi, A.; Ramchary, A.; Thiagarajan, H.; Panneerselvam, J.; Niraikulam, A.; Kuppuswami, G.M.; Ramudu, K.N. Extracellular urease from Arthrobacter creatinolyticus MTCC 5604 scale up, purification and its cytotoxic effect thereof (2019), Mol. Biol. Rep., 46, 133-141 .